Pathway: 7,8-dihydroneopterin triphosphate biosynthesis
Organism: Shewanella sp. (strain MR-7)

Class: Cofactor biosynthesis

Sub-pathway: 7,8-dihydroneopterin triphosphate from GTP
Step 1 of 1: GTP cyclohydrolase 1, gene folE (Shewmr7_0354), UniProt Q0HZU8, EC 3.5.4.16
  GTP + H2O = 7,8-dihydroneopterin 3'-triphosphate + formate + H(+) [RHEA:17473]
  Evidence for the pathway: by sequence model
